Signalling family: Cell adhesion
Organism: Caenorhabditis elegans
Source: Armingol 2022

Ligand -> receptor pairs (+ joins subunits):
1. arf-1.2 -> pld-1 (membrane-bound; ADP-ribosylation factor 1 to Phospholipase D2; putative based on data)
2. adm-2 -> pat-3 (membrane-bound; ADAM to Integrin; putative based on data)
3. adm-2 -> pat-2 (membrane-bound; ADAM to Integrin; putative based on data)
4. svh-1 -> svh-2 (secreted; Plasminogen-like (HGFL) to HGF receptor; literature supported)
5. cle-1 -> gpn-1 (ecm-component; Collagen to Glypican (co-receptor) Frizzled homolog; literature supported)
6. cle-1 -> pat-3 (ecm-component; Collagen to Integrin; literature supported)
7. cle-1 -> ina-1 (ecm-component; Collagen to Integrin; literature supported)
8. cle-1 -> pat-2 (ecm-component; Collagen to Integrin; literature supported)
9. fbn-1 -> let-4 (membrane-bound; Fibrilin to eLRR for epithelial integrity and excretory system (trans-mb prot); putative based on literature)
10. let-2 -> pat-3 (ecm-component; Collagen to Integrin; literature supported)
11. col-99 -> ddr-1 (ecm-component; Collagen to Discoidin domain receptor; literature supported)
12. col-99 -> ddr-2 (ecm-component; Collagen to Discoidin domain receptor; literature supported)
13. dpy-7 -> let-4 (ecm-component; Collagen to eLRR for epithelial integrity and excretory system (trans-mb prot); putative based on data)
14. nid-1 -> ptp-3 (ecm-component; Nidogen to LAR-RPTP; literature supported)
15. emb-9 -> pat-3 (ecm-component; Collagen to Integrin; literature supported)
16. emb-9 -> ina-1 (ecm-component; Collagen to Integrin; literature supported)
17. emb-9 -> pat-2 (ecm-component; Collagen to Integrin; literature supported)
18. epi-1 -> pat-3 (ecm-component; Laminin to Integrin; literature supported)
19. epi-1 -> ina-1 (ecm-component; Laminin to Integrin; literature supported)
20. epi-1 -> pat-2 (ecm-component; Laminin to Integrin; literature supported)
21. lam-3 -> pat-3 (ecm-component; Laminin to Integrin; literature supported)
22. lam-3 -> pat-2 (ecm-component; Laminin to Integrin; literature supported)
23. lad-2 -> pat-3 (membrane-bound; CAMs to Integrin; putative based on literature)
24. lad-2 -> pat-2 (membrane-bound; CAMs to Integrin; putative based on literature)
25. lad-2 -> let-23 (membrane-bound; CAMs to EGF-R; putative based on data)
26. T19D12.6 -> cam-1 (ecm-component; Laminin (Agrin) to Indirect receptor of agrin; putative based on data)
27. ensh-1 -> crb-1 (secreted; Fibrogenin like to Important for apical junction; putative based on literature)
28. sup-17 -> pat-2 (membrane-bound; ADAM to Integrin; putative based on literature)
29. sax-7 -> pat-2 (membrane-bound; CAMs to Integrin; putative based on literature)
30. unc-52 -> pat-2 (ecm-component; Perlecan (secreted heparan sulfate proteoglycan) to Integrin; literature supported)
31. lam-3 -> ina-1 (ecm-component; Laminin to Integrin; literature supported)
32. zmp-1 -> ina-1 (ecm-component; MMP to Integrin; putative based on literature)
33. lam-2 -> ina-1 (ecm-component; Laminin to Integrin; literature supported)
34. let-2 -> ina-1 (ecm-component; Collagen to Integrin; literature supported)
35. unc-52 -> egl-15 (ecm-component; Perlecan (secreted heparan sulfate proteoglycan) to FGF-R; putative based on literature)
36. let-2 -> egl-15 (ecm-component; Collagen to FGF-R; putative based on literature)
37. dpy-2 -> let-4 (membrane-bound; Collagen to eLRR for epithelial integrity and excretory system (trans-mb prot); putative based on literature)
38. par-3 -> hmr-1 (membrane-bound; Cell polarity to E-cadherin; putative based on literature)
39. hmr-1 -> hmr-1 (membrane-bound; E-cadherin to E-cadherin; literature supported)
40. sup-17 -> pat-3 (membrane-bound; ADAM to Integrin; putative based on literature)
41. sax-7 -> pat-3 (membrane-bound; CAMs to Integrin; putative based on literature)
42. lam-2 -> pat-3 (ecm-component; Laminin to Integrin; literature supported)
43. unc-52 -> pat-3 (ecm-component; Perlecan (secreted heparan sulfate proteoglycan) to Integrin; literature supported)
44. sax-7 -> let-23 (membrane-bound; CAMs to EGF-R; putative based on literature)
45. unc-52 -> scrm-1 (ecm-component; Perlecan (secreted heparan sulfate proteoglycan) to Phospholipid scramblase; putative based on data)
46. emb-9 -> ddr-2 (ecm-component; Collagen to Discoidin domain receptor; literature supported)

Ligand-side genes: T19D12.6; adm-2 (Disintegrin and metalloproteinase domain-containing protein adm-2); arf-1.2; cle-1; col-99 (Putative cuticle collagen 99); dpy-2 (Cuticle collagen dpy-2); dpy-7 (Cuticle collagen dpy-7); emb-9 (Collagen alpha-1(IV) chain); ensh-1; epi-1 (Laminin-like protein epi-1); fbn-1; hmr-1 (Cadherin-related hmr-1); lad-2; lam-2 (Laminin-like protein lam-2); lam-3 (Laminin subunit alpha lam-3); let-2 (Collagen alpha-2(IV) chain); nid-1; par-3 (Partitioning defective protein 3); sax-7; sup-17 (Disintegrin and metalloproteinase domain-containing protein 10 homolog); svh-1 (Serine protease svh-1); unc-52 (Basement membrane proteoglycan); zmp-1 (Matrix metalloproteinase-A)
Receptor genes: cam-1 (Tyrosine-protein kinase receptor cam-1); crb-1; ddr-1 (Discoidin domain-containing receptor A); ddr-2 (Discoidin domain-containing receptor tyrosine kinase B); egl-15 (Myoblast growth factor receptor egl-15); gpn-1; hmr-1 (Cadherin-related hmr-1); ina-1 (Integrin alpha ina-1); let-23 (Receptor tyrosine-protein kinase let-23); let-4 (Leucine-rich repeat-containing protein let-4); pat-2 (Integrin alpha pat-2); pat-3 (Integrin beta pat-3); pld-1; ptp-3 (Tyrosine-protein phosphatase Lar-like); scrm-1; svh-2 (Tyrosine-protein kinase receptor svh-2)